ZMIZ1: pathway-derived functional interactions
Reactome functional interaction network. Organism: Homo sapiens.

- ZMIZ1 acts on [activation] AR.
- ZMIZ1 is acted on by [expression control] RAD21, TCF7L2.